Trifluoperazine
Danio rerio, Comparative Toxicogenomics Database, MeSH D014268

Effects on cell and tissue processes:
- bafilomycin A inhibits the reaction [Trifluoperazine inhibits the reaction [[PINK1 protein affects the susceptibility to Rotenone] which affects aerobic respiration]], in Embryo, Nonmammalian, Mitochondria (PMID 28366621)
- Trifluoperazine inhibits the reaction [[PINK1 protein affects the susceptibility to Rotenone] which affects aerobic respiration], in Embryo, Nonmammalian, Mitochondria (PMID 28366621)
- Trifluoperazine inhibits the reaction [[PINK1 protein affects the susceptibility to Rotenone] which affects ATP biosynthetic process], in Embryo, Nonmammalian, Mitochondria (PMID 28366621)
- bafilomycin A inhibits the reaction [Trifluoperazine inhibits the reaction [[PINK1 protein affects the susceptibility to Rotenone] which affects cell proliferation in midbrain]], in Embryo, Nonmammalian, Dopaminergic Neurons (PMID 28366621)
- Trifluoperazine inhibits the reaction [[PINK1 protein affects the susceptibility to Rotenone] which affects cell proliferation in midbrain], in Embryo, Nonmammalian, Dopaminergic Neurons (PMID 28366621)
- ATG5 protein affects the reaction [Trifluoperazine inhibits the reaction [[[PINK1 protein affects the susceptibility to Rotenone] which affects thigmotaxis] which affects multicellular organismal movement]], in Embryo, Nonmammalian (PMID 28366621)
- bafilomycin A inhibits the reaction [Trifluoperazine inhibits the reaction [[[PINK1 protein affects the susceptibility to Rotenone] which affects thigmotaxis] which affects multicellular organismal movement]], in Embryo, Nonmammalian (PMID 28366621)
- Trifluoperazine inhibits the reaction [[[PINK1 protein affects the susceptibility to Rotenone] which affects thigmotaxis] which affects multicellular organismal movement], in Embryo, Nonmammalian (PMID 28366621)
- ATG5 protein affects the reaction [Trifluoperazine inhibits the reaction [[PINK1 protein affects the susceptibility to Rotenone] which affects thigmotaxis]], in Embryo, Nonmammalian (PMID 28366621)
- bafilomycin A inhibits the reaction [Trifluoperazine inhibits the reaction [[PINK1 protein affects the susceptibility to Rotenone] which affects thigmotaxis]], in Embryo, Nonmammalian (PMID 28366621)
- Trifluoperazine inhibits the reaction [[PINK1 protein affects the susceptibility to Rotenone] which affects thigmotaxis], in Embryo, Nonmammalian (PMID 28366621)
